SynGO synapse annotation of Vwc2
GO-CAM causal activity model. Organism: Mus musculus.
Rationale: Figure 4,S3: AMPAR pulldowns (anti-GRIA1-4) yield Brorin (VWC2). In Noelin1-3(OLFM1-3) knockout mice, this interaction is lost. Figure S11: in Brorin knockout mice, pulldowns against AMPAR yield reduced Noelin1 and Noelin2 levels (and no Brorin). "Strikingly, the number of AMPARs detected by immuno-EM in the surface membrane was significantly reduced in both synapses and dendrites of Brorin-ablated neurons (Figure 5A), albeit to a lesser extent than by the removal of either Noe1-3 or Noe1 (Figure 2C), while the concomitant increase in AMPAR-free (silent) synapses was again about 2-fold (Figure 5A). Similar to the Noelin KOs, the sEPSC amplitudes were decreased by the Brorin KO again with a stronger impact on INs than on principle cells as observed before (Figures 3A and 5B); the mEPSC amplitude was reduced by 23% compared with WT (Figure 5B). Finally, Brorin-depleted CA1 PCs failed to effectively and robustly recruit additional AMPARs into the synapse in response to stimulation by the pairing-protocol (Figure 5C) although the observed impairment relative to WT was less pronounced than induced by removal of the Noelins (Figure 3).". Experimental description: Figure S2c; "Brorin KO mouse (MMRRC-UC-Davis). The first coding exon (exon2) was eliminated using a targeting vector" Vwc2 (Brorin, NM_177033.3)
Gene products: Vwc2

Annotated activities:
1. activity of Vwc2 [direct assay, immunodetection assay, knockout, patch-clamp recording: PMID 37591201]
   occurs in: extrinsic component of postsynaptic membrane (part of glutamatergic synapse (part of hippocampal formation)) [PMID 37591201]